Pathway figure: Schematic plot of the possible mechanisms behind the protective and therapeutic effects of AM/SM on LPS-induced ALI
Paper: Astragalus membranaceus and Salvia miltiorrhiza Ameliorate Lipopolysaccharide-Induced Acute Lung Injury in Rats by Regulating the Toll-Like Receptor 4/Nuclear Factor-Kappa B Signaling Pathway. Li Qin, et al. Evid Based Complement Alternat Med. 2018;2018:3017571. PMC5829314, F7

Caption: Schematic plot of the possible mechanisms behind the protective and therapeutic effects of AM/SM on LPS-induced ALI. AM/SM downregulated the TLR-4/IRAK-1/NF-κB signaling pathway; then inflammatory cytokines were decreased. Pulmonary edema and lung tissue damage were alleviated at last.
